MNXR173161: dATP:D-glucose 6-phosphotransferase

Reaction: beta-D-glucose 6-phosphate (MNXM1105856) + H(+) (MNXM1) + dADP (MNXM735047) = beta-D-glucose (MNXM1364060) + dATP (MNXM286)
Mass and charge balanced.
Compounds:
- beta-D-glucose 6-phosphate (MNXM1105856; chebi:58247), C6H11O9P, charge -2, SMILES O=P([O-])([O-])OC[C@H]1O[C@@H](O)[C@H](O)[C@@H](O)[C@@H]1O
- H(+) (MNXM1; mnx:PROTON), H, charge 1, SMILES [H+]
- dADP (MNXM735047; chebi:57667), C10H12N5O9P2, charge -3, SMILES NC1=NC=NC2=C1N=CN2[C@H]1C[C@H](O)[C@@H](COP(=O)([O-])OP(=O)([O-])[O-])O1
- beta-D-glucose (MNXM1364060; chebi:15903), C6H12O6, charge 0, SMILES OC[C@H]1O[C@@H](O)[C@H](O)[C@@H](O)[C@@H]1O
- dATP (MNXM286; chebi:61404), C10H12N5O12P3, charge -4, SMILES NC1=NC=NC2=C1N=CN2[C@H]1C[C@H](O)[C@@H](COP(=O)([O-])OP(=O)([O-])OP(=O)([O-])[O-])O1
EC numbers: 2.7.1.1 (hexokinase)

The same reaction in each source database:
- ModelSEED rxn15149 (dATP:D-glucose 6-phosphotransferase; R01139): dATP + beta-D-Glucose = H+ + dADP + beta-D-Glucose 6-phosphate
